Decline, Population trajectory
Key event 679, AOP-Wiki

Level of organisation: Population
Component: process population growth rate (PCO:0000008), action decreased
Upstream events: Decrease of egg production and cummulative fecundity

Part of:
- Luteinizing hormone receptor antagonism leading to reproductive dysfunction (AOP 309, as adverse outcome)